Model for oocyte death regulated by p53 family members
Rescue of platinum-damaged oocytes from programmed cell death through inactivation of the p53 family signaling network. S-Y Kim, et al. Cell Death Differ. 2013 Aug;20(8):987-997. PMC3705595, Figure 7

Model for oocyte death regulated by p53 family members. All three p53 family members are involved in the apoptotic pathway in primordial follicle oocytes, with TAp63 playing a central role. DNA damage by γ-radiation activates signaling pathways through TAp63, resulting in the induction of Puma and Noxa and subsequent binding of PUMA and NOXA proteins to BAX/BAK as described in the recent report by Kerr et al. (red lines). DNA damage by cisplatin also activates TAp63, which results in upregulation of c-Abl. The kinase activity of c-Abl (green), which can be inhibited by imatinib, induces TAp63-dependent expression of TAp73 and subsequent degradation of TAp63. c-Abl may also activate TAp73 via phosphorylation; phospho-TAp73 then activates the apoptosis signaling pathway. p53 may have a minor or non-essential role in the activation of the apoptosis signaling pathway in response to cisplatin (shown as dotted line). The sequence of this signaling pathway and the consequences on primordial oocyte survival is profound and provides new insights into targets that may mitigate fertility loss in the cancer setting

Automatic matches of the figure's words to Homo sapiens gene names (unchecked): BBC3, TP53, BAX, BAK1, PMAIP1, ABL1
